# PF-04691502
Type: synthetic organic

Targets:
- mechanistic target of rapamycin kinase [MTOR] (inhibitor, inhibition; pKi 7.8; human; PMID 24900269)
- phosphatidylinositol-4,5-bisphosphate 3-kinase catalytic subunit alpha [PIK3CA] (inhibitor, inhibition; pKi 9.2; human; PMID 24900269)